Candidate Homo sapiens genes, from OCR of the figure and alias matching: SI, FH, SSD, FBL

Caption: Kinetic reaction schemes of GroEL–GroES interaction revealed by HS-AFM imaging under different substrate conditions. The football complexes (F*) shown in pale colours are apparently the same as but kinetically different from the football complexes formed immediately before. The thickness of arrows (shown with solid black, red, pink and green lines) along reaction pathways indicates the relative frequency of occurrence. The dashed red arrows indicate reaction processes occurring in the ring bound to GroES shown in red, while the dashed blue arrow indicates reaction processes occurring in the ring bound to GroES shown in blue. The order of kFB-II1 and kFB-II2 and the order of k1 and k2 are tentative. In the side pathway, the coexistence of ATP and ADP in one ring is shown but hypothetical. (a) Scheme of kinetic reaction in the presence of DM-MBP. (b) Scheme of kinetic reaction in the absence of SP. (c) Scheme of kinetic reaction in the presence of α-LA.
Paper: Substrate protein dependence of GroEL–GroES interaction cycle revealed by high-speed atomic force microscopy imaging. Daisuke Noshiro, et al. Philos Trans R Soc Lond B Biol Sci. 2018 Jun 19;373(1749):20170180. PMC5941175, F4
Pathway figure: Kinetic reaction schemes of GroEL–GroES interaction revealed by HS-AFM imaging under different substrate conditions
